Regulon: INO4 regulon
Species: Saccharomyces cerevisiae S288C
Database: Gene Ontology annotations (SGD)
Regulator gene: S000005468, Ino4p

Activated targets (3):
- FAS1 (S000001665), tetrafunctional fatty acid synthase subunit FAS1: target of positive regulation of transcription by RNA polymerase II, mutant phenotype, PMID 1461729
- FAS2 (S000006152), trifunctional fatty acid synthase subunit FAS2: target of positive regulation of transcription by RNA polymerase II, mutant phenotype, PMID 1461729
- INO1 (S000003689), inositol-3-phosphate synthase INO1: target of positive regulation of transcription by RNA polymerase II, mutant phenotype, PMID 8195172; target of positive regulation of transcription by RNA polymerase II, physical interaction, PMID 8195172
